Pathway figure: The Roles and Mechanisms of Actions of Vitamin C in Bone: New Developments
Paper: The Roles and Mechanisms of Actions of Vitamin C in Bone: New Developments. Patrick Aghajanian, et al. J Bone Miner Res. ;30(11):1945-1955. PMC4833003, F1

Caption: The AR (Aldose Reductase) and GR (Aldehyde Reductase) mutations affect two separate portions of the third step of the vitamin C synthesis pathway. The AR/GRKO mutation is a double knockout preventing the conversion of L-glucuronate to L-gulonate. SMP30 is a mutation in the fourth step of synthesis affecting gulonolactonase, preventing the conversion of L-gulonate to L-gulono-γ-lactone. Sfx, GULOKO and OSD affect the fifth step of synthesis and are distinct mutations of L-gulono-γ-lactoneoxidase, which converts L-gulono-γ-lactone to ascorbic acid. Mutation names are denoted in red, intermediates are denoted in black, step numbers are denoted in blue.
